Pathway figure: In response to injury, there are significant and dynamic changes to the OGlcNAc sub-proteome
Paper: Stress-Induced O-GlcNAcylation, an Adaptive Process of Injured Cells. Marissa R. Martinez, et al. Biochem Soc Trans. 2017 Feb 8;45(1):237-249. PMC6492270, F1
Automatic matches of the figure's words to Homo sapiens gene names (unchecked): XBP1, OGA, OGT, GSK3B, G6PD, SP1

Caption: In response to injury, there are significant and dynamic changes to the OGlcNAc sub-proteome. As increasing O-GlcNAc levels promotes survival, and as decreasing OGlcNAc levels promotes apoptosis and necrosis, stress-induced changes in O-GlcNAcylation are thought to reprogram cellular pathways promoting survival. Stress-induced changes in the OGlcNAc modification correlate with increased expression, activity and substrate targeting of OGT (yellow) and decreased expression and activity of OGA (blue), as well as increased flux through the hexosamine biosynthetic pathway. One mechanism supporting metabolic remodeling is increased expression of GFAT, the rate-limiting enzyme in the hexosamine biosynthetic pathway, which is mediated by the transcription factor Xbp1s. O-GlcNAc has been demonstrated to activate proteins/pathways (green) leading to cell survival (for example, heat shock protein expression) and to inhibit proteins (red) that promote cell death (for example, CHOP activation), collectively increasing cellular protection. For some pathways, the molecular mechanism by which O-GlcNAc mediates survival/inhibition are unknown (dashed lines), whereas for others the O-GlcNAcylated proteins and sites have been identified (solid lines). Nonetheless, additional work is required to fully delineate how O-GlcNAc promotes a pro-survival phenotype. Abbreviations used in this figure: G6PD, Glucose-6-phosphate dehydrogenase; GFAT, Glutamine fructose-6-phosphate aminotransferase; GSK3β, Glycogen synthase kinase 3β; mPTP, mitochondrial permeability transition pore; OGA, O-GlcNAcase; OGT, O-GlcNAc transferase; IL1, Interleukin 1; PFK1, Phosphofructokinase 1; TNF〈, Tumor necrosis factor 〈;Xbp1s, Spliced X-box binding protein 1.
